MNXR121727: fatty acid omega-hydroxylase

Reaction: NADP(+) (MNXM5) + an omega-hydroxy fatty acid (MNXM729098) + H2O (WATER) = O2 (MNXM735438) + NADPH (MNXM738702) + a fatty acid (MNXM739618)
Not balanced or not checked.
Compounds:
- NADP(+) (MNXM5; chebi:58349), C21H25N7O17P3, charge -3, SMILES NC(=O)C1=CC=C[N+]([C@@H]2O[C@H](COP(=O)([O-])OP(=O)([O-])OC[C@H]3O[C@@H](N4C=NC5=C4N=CN=C5N)[C@H](OP(=O)([O-])[O-])[C@@H]3O)[C@@H](O)[C@H]2O)=C1
- an omega-hydroxy fatty acid (MNXM729098; chebi:76307), C2H3O3*, charge -1, SMILES O=C([O-])[*]CO
- H2O (WATER; mnx:WATER), H2O, charge 0, SMILES [H]O[H]
- O2 (MNXM735438; chebi:15379), O2, charge 0, SMILES O=O
- NADPH (MNXM738702; chebi:57783), C21H26N7O17P3, charge -4, SMILES NC(=O)C1=CN([C@@H]2O[C@H](COP(=O)([O-])OP(=O)([O-])OC[C@H]3O[C@@H](N4C=NC5=C4N=CN=C5N)[C@H](OP(=O)([O-])[O-])[C@@H]3O)[C@@H](O)[C@H]2O)C=CC1
- a fatty acid (MNXM739618; metacycM:Fatty-Acids), CO2*, charge -1, SMILES [*]C(=O)[O-]
EC numbers: 1.14.13

The same reaction in each source database:
- MetaCyc RXN-4464 (fatty acid omega-hydroxylase): a fatty acid + dioxygen + NADPH + H+ => an omega-hydroxy fatty acid + NADP+ + H2O
